MNXR161824: Phospholipid: diacylglycerol acyltransferase (18:1(9Z)/16:1(9Z)/18:1(9Z))

Reaction: 1-18:1(9Z)-2-lysophosphatidylcholine + Triacylglycerol (18:1(9Z)/16:1(9Z)/18:1(9Z)) = Phosphatidylcholine(18:1(9Z)/18:1(9Z)) + 1,2-Diacyl-sn-glycerol (1-(9Z)-octadecenoyl,2-(9Z)-hexadecenoyl, 18:1(9Z)/16:1(9Z))
Not balanced or not checked.

The same reaction in each source database:
- BiGG PLDAGAT_OLE_HDE_OLE_PC_5_c (Phospholipid: diacylglycerol acyltransferase (18:1(9Z)/16:1(9Z)/18:1(9Z))): 1-18:1(9Z)-2-lysophosphatidylcholine + Triacylglycerol (18:1(9Z)/16:1(9Z)/18:1(9Z)) = 1,2-Diacyl-sn-glycerol (1-(9Z)-octadecenoyl,2-(9Z)-hexadecenoyl, 18:1(9Z)/16:1(9Z)) + Phosphatidylcholine(18:1(9Z)/18:1(9Z))
